iAT_PLT_636: Propanoate Metabolism
Organism: Homo sapiens
2 reactions and 2 genes.

1. Methylmalonate-semialdehyde dehydrogenase (acylating), EC 1.2.1.18, 1.2.1.27
   CoA + Malonate semialdehyde + NAD+ → Acetyl-CoA + CO2 + NADH  (mitochondria)
   Genes: ALDH6A1

2. Acetoacetyl-CoA:acetate CoA-transferase, EC 6.2.1.16
   Acetoacetate + ATP + CoA ⇌ Acetoacetyl-CoA + AMP + Diphosphate  (cytosol)
   Genes: AACS

Genes: ALDH6A1, AACS